# 55S ribosome, mitochondrial

Organism: Homo sapiens
Source: CORUM
Purification: inferred by author
Reference: PMID 14681386

Subunits (78):
- DAP3 (death associated protein 3): Small ribosomal subunit protein mS29
- KGD4 (alpha-ketoglutarate dehydrogenase subunit 4): Alpha-ketoglutarate dehydrogenase component 4
- LACTB (lactamase beta): Serine beta-lactamase-like protein LACTB, mitochondrial
- MRPL1 (mitochondrial ribosomal protein L1): Large ribosomal subunit protein uL1m
- MRPL10 (mitochondrial ribosomal protein L10): Large ribosomal subunit protein uL10m
- MRPL11 (mitochondrial ribosomal protein L11): Large ribosomal subunit protein uL11m
- MRPL12 (mitochondrial ribosomal protein L12): Large ribosomal subunit protein bL12m
- MRPL13 (mitochondrial ribosomal protein L13): Large ribosomal subunit protein uL13m
- MRPL14 (mitochondrial ribosomal protein L14): Large ribosomal subunit protein uL14m
- MRPL15 (mitochondrial ribosomal protein L15): Large ribosomal subunit protein uL15m
- MRPL16 (mitochondrial ribosomal protein L16): Large ribosomal subunit protein uL16m
- MRPL17 (mitochondrial ribosomal protein L17): Large ribosomal subunit protein bL17m
- MRPL18 (mitochondrial ribosomal protein L18): Large ribosomal subunit protein uL18m
- MRPL19 (mitochondrial ribosomal protein L19): Large ribosomal subunit protein bL19m
- MRPL2 (mitochondrial ribosomal protein L2): Large ribosomal subunit protein uL2m
- MRPL20 (mitochondrial ribosomal protein L20): Large ribosomal subunit protein bL20m
- MRPL21 (mitochondrial ribosomal protein L21): Large ribosomal subunit protein bL21m
- MRPL22 (mitochondrial ribosomal protein L22): Large ribosomal subunit protein uL22m
- MRPL23 (mitochondrial ribosomal protein L23): Large ribosomal subunit protein uL23m
- MRPL24 (mitochondrial ribosomal protein L24): Large ribosomal subunit protein uL24m
- MRPL27 (mitochondrial ribosomal protein L27): Large ribosomal subunit protein bL27m
- MRPL28 (mitochondrial ribosomal protein L28): Large ribosomal subunit protein bL28m
- MRPL3 (mitochondrial ribosomal protein L3): Large ribosomal subunit protein uL3m
- MRPL30 (mitochondrial ribosomal protein L30): Large ribosomal subunit protein uL30m
- MRPL32 (mitochondrial ribosomal protein L32): Large ribosomal subunit protein bL32m
- MRPL33 (mitochondrial ribosomal protein L33): Large ribosomal subunit protein bL33m
- MRPL34 (mitochondrial ribosomal protein L34): Large ribosomal subunit protein bL34m
- MRPL35 (mitochondrial ribosomal protein L35): Large ribosomal subunit protein bL35m
- MRPL36 (mitochondrial ribosomal protein L36): Large ribosomal subunit protein bL36m
- MRPL37 (mitochondrial ribosomal protein L37): Large ribosomal subunit protein mL37
- MRPL38 (mitochondrial ribosomal protein L38): Large ribosomal subunit protein mL38
- MRPL39 (mitochondrial ribosomal protein L39): Large ribosomal subunit protein mL39
- MRPL4 (mitochondrial ribosomal protein L4): Large ribosomal subunit protein uL4m
- MRPL40 (mitochondrial ribosomal protein L40): Large ribosomal subunit protein mL40
- MRPL41 (mitochondrial ribosomal protein L41): Large ribosomal subunit protein mL41
- MRPL42 (mitochondrial ribosomal protein L42): Large ribosomal subunit protein mL42
- MRPL43 (mitochondrial ribosomal protein L43): Large ribosomal subunit protein mL43
- MRPL44 (mitochondrial ribosomal protein L44): Large ribosomal subunit protein mL44
- MRPL45 (mitochondrial ribosomal protein L45): Large ribosomal subunit protein mL45
- MRPL46 (mitochondrial ribosomal protein L46): Large ribosomal subunit protein mL46
- MRPL47 (mitochondrial ribosomal protein L47): Large ribosomal subunit protein uL29m
- MRPL48 (mitochondrial ribosomal protein L48): Large ribosomal subunit protein mL48
- MRPL49 (mitochondrial ribosomal protein L49): Large ribosomal subunit protein mL49
- MRPL50 (mitochondrial ribosomal protein L50): Large ribosomal subunit protein mL50
- MRPL51 (mitochondrial ribosomal protein L51): Large ribosomal subunit protein mL51
- MRPL52 (mitochondrial ribosomal protein L52): Large ribosomal subunit protein mL52
- MRPL53 (mitochondrial ribosomal protein L53): Large ribosomal subunit protein mL53
- MRPL54 (mitochondrial ribosomal protein L54): Large ribosomal subunit protein mL54
- MRPL55 (mitochondrial ribosomal protein L55): Large ribosomal subunit protein mL55
- MRPL9 (mitochondrial ribosomal protein L9): Large ribosomal subunit protein bL9m
- MRPS10 (mitochondrial ribosomal protein S10): Small ribosomal subunit protein uS10m
- MRPS11 (mitochondrial ribosomal protein S11): Small ribosomal subunit protein uS11m
- MRPS12 (mitochondrial ribosomal protein S12): Small ribosomal subunit protein uS12m
- MRPS14 (mitochondrial ribosomal protein S14): Small ribosomal subunit protein uS14m
- MRPS15 (mitochondrial ribosomal protein S15): Small ribosomal subunit protein uS15m
- MRPS16 (mitochondrial ribosomal protein S16): Small ribosomal subunit protein bS16m
- MRPS17 (mitochondrial ribosomal protein S17): Small ribosomal subunit protein uS17m
- MRPS18A (mitochondrial ribosomal protein S18A): Large ribosomal subunit protein mL66
- MRPS18B (mitochondrial ribosomal protein S18B): Small ribosomal subunit protein mS40
- MRPS18C (mitochondrial ribosomal protein S18C): Small ribosomal subunit protein bS18m
- MRPS2 (mitochondrial ribosomal protein S2): Small ribosomal subunit protein uS2m
- MRPS21 (mitochondrial ribosomal protein S21): Small ribosomal subunit protein bS21m
- MRPS22 (mitochondrial ribosomal protein S22): Small ribosomal subunit protein mS22
- MRPS23 (mitochondrial ribosomal protein S23): Small ribosomal subunit protein mS23
- MRPS24 (mitochondrial ribosomal protein S24): Small ribosomal subunit protein uS3m
- MRPS25 (mitochondrial ribosomal protein S25): Small ribosomal subunit protein mS25
- MRPS26 (mitochondrial ribosomal protein S26): Small ribosomal subunit protein mS26
- MRPS27 (mitochondrial ribosomal protein S27): Small ribosomal subunit protein mS27
- MRPS28 (mitochondrial ribosomal protein S28): Small ribosomal subunit protein bS1m
- MRPS30 (mitochondrial ribosomal protein S30): Large ribosomal subunit protein mL65
- MRPS31 (mitochondrial ribosomal protein S31): Small ribosomal subunit protein mS31
- MRPS33 (mitochondrial ribosomal protein S33): Small ribosomal subunit protein mS33
- MRPS34 (mitochondrial ribosomal protein S34): Small ribosomal subunit protein mS34
- MRPS35 (mitochondrial ribosomal protein S35): Small ribosomal subunit protein mS35
- MRPS5 (mitochondrial ribosomal protein S5): Small ribosomal subunit protein uS5m
- MRPS6 (mitochondrial ribosomal protein S6): Small ribosomal subunit protein bS6m
- MRPS7 (mitochondrial ribosomal protein S7): Small ribosomal subunit protein uS7m
- MRPS9 (mitochondrial ribosomal protein S9): Small ribosomal subunit protein uS9m

Functions: mitochondrial matrix; translation
